Tnr (MGI:MGI:99516)
Organism: Mus musculus
Type: Gene Ontology causal activity model

Annotated activities:
- Tnr acts causally upstream of or within negative regulation of synaptic transmission [PMID 15033179]
- Tnr acts causally upstream of or within negative regulation of axon extension [PMID 16831557]
- Tnr acts causally upstream of or within positive regulation of transmission of nerve impulse (occurs in optic nerve) [PMID 10341229]
- Tnr acts causally upstream of or within locomotory exploration behavior [PMID 14529817]
- Tnr acts causally upstream of or within associative learning [PMID 12882316]
- Tnr acts causally upstream of or within negative regulation of axon extension involved in regeneration [PMID 16870730]
- Tnr acts causally upstream of or within neuromuscular process controlling balance [PMID 12882316]
- Tnr acts causally upstream of or within synapse organization (occurs in cerebral cortex) [PMID 16262627]
- Tnr acts causally upstream of or within negative regulation of cell-cell adhesion [PMID 15034584]
- Tnr acts causally upstream of or within extracellular matrix organization (occurs in optic nerve) [PMID 10341229]
- Tnr acts causally upstream of or within positive regulation of synaptic transmission, glutamatergic [PMID 11161481]
- Tnr acts causally upstream of or within neuron cell-cell adhesion [PMID 15034584]
- Tnr acts causally upstream of or within extracellular matrix organization (occurs in spinal cord) [PMID 16870730]
- Tnr acts causally upstream of or within long-term synaptic potentiation [PMID 17537973]
- Tnr acts causally upstream of or within negative regulation of neuron projection development [PMID 9405406]
- Tnr acts causally upstream of or within modulation of chemical synaptic transmission [PMID 11377840]
- Tnr acts causally upstream of or within synapse organization (occurs in hippocampus CA1) [PMID 16262627]
- Tnr acts causally upstream of or within extracellular matrix organization [PMID 11077416]
- Tnr acts causally upstream of or within telencephalon cell migration (occurs in main olfactory bulb; results in movement of neuroblast (sensu Vertebrata)) [PMID 15034584]
- Tnr has sphingolipid binding [PMID 12056833]
Other statements:
- Tnr (located in cell surface) [PMID 12056833]
- Tnr (located in extracellular matrix (adjacent to CNS neuron (sensu Vertebrata))) [PMID 19141078]
- Tnr (located in extracellular matrix (part of optic nerve)) [PMID 7530142]
- Tnr (located in membrane raft) [PMID 12056833]
- Tnr (located in perineuronal net (part of optic nerve)) [PMID 10341229]